Organism: Korarchaeum cryptofilum (strain OPF8)

Sub-pathway: XMP from IMP
Step 1 of 1: Inosine-5'-monophosphate dehydrogenase, gene guaB (Kcr_1078), UniProt B1L5U5, EC 1.1.1.205
  IMP + NAD(+) + H2O = XMP + NADH + H(+) [RHEA:11708]
  Cofactors: K(+)
  Regulation: Mycophenolic acid (MPA) is a non-competitive inhibitor that prevents formation of the closed enzyme conformation by binding to the same site as the amobile flap. In contrast, mizoribine monophosphate (MZP) is a competitive inhibitor that induces the closed conformation. MPA is a potent inhibitor of mammalian IMPDHs but a poor inhibitor of the bacterial enzymes. MZP is a more potent inhibitor of bacterial IMPDH.
  Evidence for the pathway: by similarity

Pathway: XMP biosynthesis via de novo pathway (purine metabolism) in Korarchaeum cryptofilum (strain OPF8).
